Pathway figure: Schematic representing the suggested roles of and molecular pathways involving MeCP2 in pancreatic cancer
Paper: The Epigenetic Reader Methyl-CpG-Binding Protein 2 (MeCP2) Is an Emerging Oncogene in Cancer Biology. Kazem Nejati-Koshki, et al. Cancers (Basel). 2023 May;15(10). PMC10216337, F3
Text mining of the figure suggests these Homo sapiens genes: MECP2, FURIN, CDH2, CDH1, LIN28A, SOX2, NANOG, LIN28B

Caption: Schematic representing the suggested roles of and molecular pathways involving MeCP2 in pancreatic cancer. MeCP2 increases mesenchymal markers including snail, N-cadherin, and vimentin. MeCP2 simultaneously decreases epithelial markers including E-cadherin and ZO-1 to induce EMT. The increase and decrease of mesenchymal and epithelial markers, respectively, are achieved through the binding of MeCP2 to the Furin promoter and subsequent activation of TGF-β1 by Furin and Smad phosphorylation [115]. MeCP2 recruitment to the methylated CpG islands of LIN28A hinders the ability of LIN28A to increase the expression of NANOG, c-Myc, OCT4, SOX2, and LIN28B [116]. MeCP2 binding to methylated CpG sites at the IL-6 gene may result in its silencing [117]. Illustration is generated using BioRender.com
